Reaction: UDP-N-acetyl-alpha-D-galactosamine + a ganglioside GT3 (d18:1(4E)) = UDP + a ganglioside GT2
Not balanced or not checked.
Compounds:
- UDP-N-acetyl-alpha-D-galactosamine (MNXM1100890; chebi:67138), C17H25N3O17P2, charge -2, SMILES CC(=O)N[C@H]1[C@@H](OP(=O)([O-])OP(=O)([O-])OC[C@H]2O[C@@H](N3C=CC(=O)NC3=O)[C@H](O)[C@@H]2O)O[C@H](CO)[C@H](O)[C@@H]1O
- a ganglioside GT3 (d18:1(4E)) (MNXM730984; chebi:78438), C64H104N4O37*, charge -3, SMILES [*]C(=O)N[C@@H](CO[C@@H]1O[C@H](CO)[C@@H](O[C@@H]2O[C@H](CO)[C@H](O)[C@H](O[C@]3(C(=O)[O-])C[C@H](O)[C@@H](NC(C)=O)[C@H]([C@H](O)[C@@H](CO)O[C@]4(C(=O)[O-])C[C@H](O)[C@@H](NC(C)=O)[C@H]([C@H](O)[C@@H](CO)O[C@]5(C(=O)[O-])C[C@H](O)[C@@H](NC(C)=O)[C@H]([C@H](O)[C@H](O)CO)O5)O4)O3)[C@H]2O)[C@H](O)[C@H]1O)[C@H](O)/C=C/CCCCCCCCCCCCC
- UDP (MNXM1102128; chebi:58223), C9H11N2O12P2, charge -3, SMILES O=C1C=CN([C@@H]2O[C@H](COP(=O)([O-])OP(=O)([O-])[O-])[C@@H](O)[C@H]2O)C(=O)N1
- a ganglioside GT2 (MNXM1107938; metacycM:Ganglioside-GT2), C72H117N5O42*, charge -3, SMILES [*]C(=O)N[C@@H](CO[C@@H]1O[C@H](CO)[C@@H](O[C@@H]2O[C@H](CO)[C@H](O[C@@H]3O[C@H](CO)[C@H](O)[C@H](O)[C@H]3NC(C)=O)[C@H](O[C@]3(C(=O)[O-])C[C@H](O)[C@@H](NC(C)=O)[C@H]([C@H](O)[C@@H](CO)O[C@]4(C(=O)[O-])C[C@H](O)[C@@H](NC(C)=O)[C@H]([C@H](O)[C@@H](CO)O[C@]5(C(=O)[O-])C[C@H](O)[C@@H](NC(C)=O)[C@H]([C@H](O)[C@H](O)CO)O5)O4)O3)[C@H]2O)[C@H](O)[C@H]1O)[C@H](O)/C=C/CCCCCCCCCCCCC

The same reaction in each source database:
- MetaCyc: UDP-N-acetyl-alpha-D-galactosamine + a ganglioside GT3 => a ganglioside GT2 + H+ + UDP

Names: (N-acetylneuraminyl)-galactosylglucosylceramide N-acetylgalactosaminyltransferase
EC numbers: 2.4.1.92 ((N-acetylneuraminyl)-galactosylglucosylceramide N-acetylgalactosaminyltransferase)
Source identifiers: MetaCyc RXN-18294
MetaNetX MNXR191700
